Causal activity model. Organism: Mus musculus.

1. protein binding, enabled by Syisl [PMID 30279181]
   input: Ezh2 [PMID 30279181]
   occurs in: myoblast [PMID 30279181]

2. activity of Syisl [PMID 30279181]
   is causally upstream of or within, positive effect (+) myoblast proliferation [PMID 30279181]

3. activity of Syisl [PMID 30279181]
   is causally upstream of, negative effect (-) muscle cell differentiation [PMID 30279181]

4. activity of Syisl [PMID 30279181]
   is causally upstream of, positive effect (+) myoblast fusion [PMID 30279181]

5. activity of Syisl [PMID 30279181]
   is causally upstream of or within, negative effect (-) myotube cell migration [PMID 30279181]
Other statements:
- Syisl (located in cytoplasm) [PMID 30279181]
- Syisl (located in nucleus (part of myoblast)) [PMID 30279181]

Gene products: Ezh2, Syisl

Model: enabled by Syisl Mmus